# Protein ViaA (viaA, b3745, UniProt P0ADN0)

Organism: Escherichia coli K-12 MG1655
General function: positive regulation of ATPase activity

## Gene Ontology
Function: cytosol; membrane; positive regulation of ATPase activity